# D-lactate dehydrogenase (Solyc11g045370.1, UniProt K4D8K1)

Organism: not recorded

## Reactions catalysed
Glycolic acid + Oxygen => Glyoxylic acid + Hydrogen peroxide